SAA2: pathway-derived functional interactions
Reactome functional interaction network. Organism: Homo sapiens.

- SAA2 is acted on by [expression control] CEBPB, NFKB1, RELA, STAT3.
- SAA2 is functionally linked, without direction, to [same complex, shared input] TLR1, TLR2.